Curated chemical-gene interactions, Comparative Toxicogenomics Database
Organism: organism not stated

The compound binds to protein:
- DRD1 (PMID 7753372)

Interactions in context:
- the compound binds to and results in decreased activity of DRD1 protein (PMID 10379527, 10591286, 11172061)
- the compound binds to and results in decreased activity of DRD5 protein (PMID 10591286)

Compound: ecopipam (MeSH C058081)
